IRF8: pathway-derived functional interactions
Reactome functional interaction network. Organism: Homo sapiens.

IRF8 is acted on by [expression control, shared input] MAX, MYC.
IRF8 is acted on by [expression control] BRCA1, CEBPB, E2F6, EP300, GTF2F1, JUN, JUND, NFYA, NR2C2, PBX3, RAD21, SMARCC1, STAT1, TFAP2A, TFAP2C.
IRF8 is functionally linked, without direction, to [same complex, shared input] ZBTB17.
IRF8 is functionally linked, without direction, to [same reaction] SPI1.